Pathway figure: Hippo/YAP signaling pathway in colorectal cancer: regulatory mechanisms and potential drug exploration
Paper: Hippo/YAP signaling pathway in colorectal cancer: regulatory mechanisms and potential drug exploration. Lingqiu Zhang, et al. Front Oncol. 2025;15(NA). PMC12221920, F4
Candidate Homo sapiens genes, from OCR of the figure and alias matching: HSF1, DKK3, MST1, LATS1, MOB2, SMAD7, TIAM1, SRC, LRCH4, MTOR

Caption: Crosstalk between the Hippo signaling pathway and other pathways in regulating YAP
